Pathway figure: PPAR activation pathway and transcriptional regulation of target genes
Paper: Synergistic Effects of PPARγ Ligands and Retinoids in Cancer Treatment. Masahito Shimizu, et al. PPAR Res. 2008;2008:181047. PMC2408709, F1
Candidate Homo sapiens genes, from OCR of the figure and alias matching: RXRG, RXRB, PPARD, PPARG, RXRA, PPARA

Caption: PPAR activation pathway and transcriptional regulation of target genes. After ligand binding, PPARs form heterodimers with RXR in the nucleus. The PPAR/RXR heterodimers interact with transcriptional coactivators (CoActs) and bind to sequence specific PPRE located in the target genes that control glucose and insulin homeostasis, lipid metabolism, inflammation, and cellular differentiation. L: ligand.
